Lesiczka2024 - Genome-scale metabolic model of Rickettsia helvetica (BioModels MODEL2404170002): Tetracycline biosynthesis
Organism: Rickettsia helvetica
1 reaction and 1 gene.
The model assigns no subsystems; reactions are grouped by the KEGG pathway of their KEGG reaction, so a group may be only a fragment of its pathway.

1. Acetyl-CoA carboxylase (ACCOAC), EC 6.4.1.2
   Acetyl-CoA + ATP + Bicarbonate -> ADP + H+ + Malonyl CoA + Phosphate  (cytosol)
   Genes: Ir9_Rh_01315
   Rhea 11308, 11309; KEGG R00742; MetaNetX MNXR95219